Organism: Shewanella sp. (strain DB6705)

Sub-pathway: pyridoxine 5'-phosphate from D-erythrose 4-phosphate
Step 2 of 5: Erythronate-4-phosphate dehydrogenase, gene pdxB, UniProt Q56731, EC 1.1.1.290
  4-phospho-D-erythronate + NAD(+) = (R)-3-hydroxy-2-oxo-4-phosphooxybutanoate + NADH + H(+) [RHEA:18829]
  Location: Cytoplasm
  Function: Catalyzes the oxidation of erythronate-4-phosphate to 3-hydroxy-2-oxo-4-phosphonooxybutanoate.

Pathway: pyridoxine 5'-phosphate biosynthesis (cofactor biosynthesis) in Shewanella sp. (strain DB6705).
